# Goshakusan
KEGG drug D06956

Properties
- Component: Citrus unshiu peel, Poria sclerotium, Pinellia tuber, Japanese angelica root, Magnolia bark, Peony root, Cnidium rhizome, Angelica dahurica root, Platycodon root, Cinnamon bark, Ephedra herb, Jujube, Glycyrrhiza, Ginger, Immature orange, (Atractylodes rhizome | Atractylodes lancea rhizome)

Efficacy
- Analgesic, Anti-inflammatory, Cold remedy

Class
- Respiratory system agent
- DG03282  Ephedrine-containing preparation

Classification
- Therapeutic category of drugs in Japan > 5  Crude drugs and Chinese medicine formulations > 52  Traditional Chinese medicines > 520  Traditional Chinese medicines > 5200  Traditional Chinese medicines
- Classification of Japanese OTC drugs > Kampo preparations > 78 Kampo formulas (210 formulas)
- Risk category of Japanese OTC drugs > Second-class OTC drugs > TCM formulas > Goshakusan
- Traditional Chinese Medicine in Japan > Formulas > Formulas for warming the interior > Formulas for warming the interior
- Traditional Chinese Medicine in Japan > Formulas > Other formulas > Formulas for treating back and stomach pains
- Drug groups > Respiratory system agent > DG03282  Ephedrine-containing preparation

Comment
- Therapeutic category: 5200
- Product: D06956<JP>

Cross-references
- PubChem: 51091298
